Curated chemical-gene interactions, Comparative Toxicogenomics Database
Organism: Rattus norvegicus

The compound results in decreased expression of mRNA:
- Mir122 (PMID 24165878)

Interactions in context:
- the compound inhibits the reaction [Streptozocin results in increased expression of AGER protein] (PMID 25199697)
- the compound inhibits the reaction [Streptozocin results in increased expression of ALB protein] (PMID 25199697)
- the compound inhibits the reaction [Paraquat results in increased expression of CASP1 protein] (PMID 30025709)
- the compound inhibits the reaction [Methotrexate results in increased expression of CASP3 protein] (PMID 39988050)
- the compound inhibits the reaction [Carrageenan results in decreased activity of CAT protein] (PMID 28844677)
- the compound inhibits the reaction [Streptozocin results in increased expression of CCL2 mRNA] (PMID 25199697)
- the compound inhibits the reaction [Methotrexate results in increased activity of GPT protein] (PMID 39988050)
- the compound inhibits the reaction [Methotrexate results in increased expression of GSDME protein] (PMID 39988050)
- the compound inhibits the reaction [Carrageenan results in decreased expression of HMOX1 protein] (PMID 28844677)
- the compound inhibits the reaction [Carrageenan results in increased secretion of IL10 protein] (PMID 28844677)
- the compound inhibits the reaction [Paraquat results in increased expression of IL18 mRNA] (PMID 30025709)
- the compound inhibits the reaction [Paraquat results in increased expression of IL18 protein] (PMID 30025709)
- the compound inhibits the reaction [Methotrexate results in increased expression of IL1B protein] (PMID 39988050)
- the compound inhibits the reaction [Paraquat results in increased expression of IL1B mRNA] (PMID 30025709)
- the compound inhibits the reaction [Paraquat results in increased expression of IL1B protein] (PMID 30025709)
- the compound inhibits the reaction [Carrageenan results in increased secretion of IL6 protein] (PMID 28844677)
- the compound inhibits the reaction [Methotrexate results in increased expression of IL6 protein] (PMID 39988050)
- the compound inhibits the reaction [Carrageenan results in increased expression of KLK3 protein] (PMID 28844677)
- the compound inhibits the reaction [Paraquat results in increased activity of MPO protein] (PMID 30025709)
- the compound inhibits the reaction [Carrageenan affects the localization of NFE2L2 protein] (PMID 28844677)
- the compound inhibits the reaction [Paraquat results in increased expression of NLRP3 protein] (PMID 30025709)
- the compound inhibits the reaction [Streptozocin results in increased expression of NPHS1 mRNA] (PMID 25199697)
- the compound inhibits the reaction [Streptozocin results in increased expression of NPHS1 protein] (PMID 25199697)
- the compound inhibits the reaction [Streptozocin results in increased expression of NPHS2 mRNA] (PMID 25199697)
- the compound inhibits the reaction [Streptozocin results in increased expression of NPHS2 protein] (PMID 25199697)
- the compound inhibits the reaction [Carrageenan results in decreased expression of NQO1 protein] (PMID 28844677)
- the compound inhibits the reaction [Streptozocin results in increased expression of PRKCA protein] (PMID 25199697)
- the compound inhibits the reaction [Paraquat results in increased expression of PYCARD protein] (PMID 30025709)
- the compound inhibits the reaction [Methotrexate results in increased expression of RELA protein] (PMID 39988050)
- the compound inhibits the reaction [Methotrexate results in increased expression of TLR4 protein] (PMID 39988050)
- the compound inhibits the reaction [Carrageenan results in increased expression of TNF protein] (PMID 28844677)
- the compound inhibits the reaction [Methotrexate results in increased expression of TNF protein] (PMID 39988050)
- the compound inhibits the reaction [Streptozocin results in increased expression of VCAM1 mRNA] (PMID 25199697)
- the compound inhibits the reaction [Streptozocin results in increased expression of VEGFA protein] (PMID 25199697)

Effects on cell and tissue processes:
- the compound inhibits the reaction [Methotrexate results in increased apoptotic chromosome condensation], in Hepatocytes (PMID 39988050)
- the compound inhibits the reaction [[Methotrexate results in increased detection of oxidative stress] which results in decreased abundance of Glutathione], in Liver (PMID 39988050)
- the compound inhibits the reaction [[Methotrexate results in increased detection of oxidative stress] which results in increased abundance of Malondialdehyde], in Liver (PMID 39988050)
- the compound inhibits the reaction [Carrageenan results in decreased glutathione biosynthetic process], in Prostate (PMID 28844677)
- the compound inhibits the reaction [[Methotrexate results in increased L-alanine:2-oxoglutarate aminotransferase activity] which results in increased activity of GPT protein], in Serum (PMID 39988050)
- the compound inhibits the reaction [Methotrexate results in increased L-aspartate:2-oxoglutarate aminotransferase activity], in Serum (PMID 39988050)
- the compound inhibits the reaction [Paraquat results in increased leukocyte migration involved in inflammatory response], in Lung (PMID 30025709)
- the compound inhibits the reaction [Carrageenan results in increased lipid catabolic process], in Prostate (PMID 28844677)
- the compound inhibits the reaction [[Paraquat affects reactive oxygen species metabolic process] which results in increased abundance of Malondialdehyde], in Lung (PMID 30025709)
- the compound inhibits the reaction [Carrageenan results in decreased superoxide dismutase activity], in Prostate (PMID 28844677)
- the compound inhibits the reaction [Methotrexate results in decreased superoxide dismutase activity], in Liver (PMID 39988050)
- the compound inhibits the reaction [Paraquat results in decreased superoxide dismutase activity], in Lung (PMID 30025709)

Compound: procyanidin B2 (MeSH C479580)
